MNXR132203: aminopeptidase Ey

Reaction: L-leucine (MNXM1106761) + Pro-Leu-Arg-PheNH2 (MNXM168910) = Leu-Pro-Leu-Arg-PheNH2 (MNXM168218) + H2O (WATER)
Not balanced or not checked.
EC numbers: 3.4.11.20 (aminopeptidase Ey)

The same reaction in each source database:
- SABIO-RK 13647: H2O + Leu-Pro-Leu-Arg-PheNH2 = L-Leucine + Pro-Leu-Arg-PheNH2
